Relations between molecules in a Homo sapiens pathway from HumanCyc (part 2 of 2).
The pairs below are inferred automatically from reactions and complexes. Any citations are for those, not for the pair itself.

UDP-alpha-D-glucose(2-) is used to produce UDP(3-), beta-D-glucosyl-N-acylsphingosine.
ganglioside GT1b is used to produce alpha-Neu5Ac-(2->8)-alpha-Neu5Ac-(2->3)-beta-Gal-(1->3)-beta-GalNAc-(1->4)-[alpha-Neu5Ac-(2->8)-alpha-Neu5Ac-(2->3)]-beta-Gal-(1->4)-beta-Glc-(1<->1')-Cer(4-), cytidine 5'-monophosphate(2-).
beta-D-Galp-(1->3)-beta-D-GalpNAc-(1->3)-alpha-D-Galp-(1->4)-beta-D-Galp-(1->4)-beta-D-Glcp-(1<->1')-Cer is used to produce MSGG, alpha-L-Fuc-(1->2)-beta-D-Gal-(1->3)-beta-D-GalNAc-(1->3)-alpha-D-Gal-(1->4)-beta-D-Gal-(1->4)-beta-D-Glc-(1->1')-Cer; cytidine 5'-monophosphate(2-) [PMID 9266697].
N-acetyl-beta-D-galactosaminyl-(1->3)-beta-D-galactosyl-(1->4)-beta-D-glucosylceramide is used to produce UDP(3-), beta-D-Gal-(1->3)-beta-D-GlcNAc-(1->3)-beta-D-Gal-(1->4)-beta-D-Glc-(1<->1')-Cer, beta-D-galactosyl-(1->4)-N-acetyl-beta-D-galactosaminyl-(1->3)-beta-D-galactosyl-(1->4)-beta-D-glucosylceramide.
beta-D-galactosyl-(1->4)-N-acetyl-beta-D-galactosaminyl-(1->3)-beta-D-galactosyl-(1->4)-beta-D-glucosylceramide is used to produce N-acetyl-beta-D-glucosaminyl-(1->3)-beta-D-galactosyl-(1->4)-N-acetyl-beta-D-glucosaminyl-(1->3)-beta-D-galactosyl-(1->4)-beta-D-glucosylceramide, UDP(3-), alpha-Neup5NAc-(2->3)-beta-D-Galp-(1->4)-beta-D-GlcpNAc-(1->3)-beta-D-Galp-(1->4)-beta-D-Glcp-(1<->1')-Cer, cytidine 5'-monophosphate(2-).
UDP-alpha-D-galactose(2-) is used to produce a ganglioside GA1, alpha-N-acetylneuraminosyl-(2->3)-[beta-D-galactosyl-(1->3)-N-acetyl-beta-D-galactosaminyl-(1->4)]-beta-D-galactosyl-(1->4)-beta-D-glucosyl-(1<->1')-N-acylsphingosine, beta-D-Gal-(1->3)-beta-D-GalNAc-(1->4)-[alpha-Neu5Ac-(2->8)-alpha-Neu5Ac-(2->3)]-beta-D-Gal-(1->4)-beta-D-Glc-(1<->1')-Cer, beta-D-Gal-(1->3)-beta-D-GlcNAc-(1->3)-beta-D-Gal-(1->4)-beta-D-Glc-(1<->1')-Cer, beta-D-Galp-(1->3)-beta-D-GalpNAc-(1->3)-alpha-D-Galp-(1->4)-beta-D-Galp-(1->4)-beta-D-Glcp-(1<->1')-Cer, beta-D-galactosyl-(1->4)-N-acetyl-beta-D-galactosaminyl-(1->3)-beta-D-galactosyl-(1->4)-beta-D-glucosylceramide, beta-Gal-(1->3)-beta-GalNAc-(1->4)-[alpha-Neu5Ac-(2->8)-alpha-Neu5Ac-(2->8)-alpha-Neu5Ac-(2->3)]-beta-Gal-(1->4)-beta-Glc-(1<->1')-Cer; beta-D-galactosyl-(1->4)-beta-D-glucosyl-(1<->1)-N-acylsphingosine [PMID 23882130, 24498430, 33673027]; alpha-D-galactosyl-(1->4)-beta-D-galactosyl-(1->4)-beta-D-glucosylceramide [PMID 10748143, 12888565]; UDP(3-) [PMID 806951, 1714903, 2333095, 6156677, 7072193, 8631849 and 31 more].
UDP-N-acetyl-alpha-D-galactosamine(2-) is used to produce Ganglioside GD2 (d18:1/24:0), N-acetyl-alpha-D-galactosaminyl-(1->3)-N-acetyl-beta-D-galactosaminyl-(1->3)-alpha-D-galactosyl-(1->4)-beta-D-galactosyl-(1->4)-beta-D-glucosylceramide, N-acetyl-beta-D-galactosaminyl-(1->3)-alpha-D-galactosyl-(1->4)-beta-D-galactosyl-(1->4)-beta-D-glucosylceramide, N-acetyl-beta-D-galactosaminyl-(1->4)-[N-acetyl-alpha-neuraminosyl-(2->8)-N-acetyl-alpha-neuraminosyl-(2->8)-N-acetyl-alpha-neuraminosyl-(2->3)]-beta-D-galactosyl-(1->4)-beta-D-glucosyl-(1<->1')-ceramide(3-), N-acetyl-beta-D-galactosaminyl-(1->4)-beta-D-galactosyl-(1->4)-beta-D-glucosyl-(1<->1')-Cer, UDP(3-), beta-D-GalNAc-(1->4)-[alpha-Neu5Ac-(2->3)]-beta-D-Gal-(1->4)-beta-D-Glc-(1<->1')-Cer.
ganglioside GD3(2-) is used to produce Ganglioside GD2 (d18:1/24:0), UDP(3-), alpha-N-acetylneuraminyl-(2->8)-alpha-N-acetylneuraminyl-(2->8)-alpha-N-acetylneuraminyl-(2->3)-beta-D-galactosyl-(1->4)-beta-D-glucosyl-(1<->1)-ceramide(3-); cytidine 5'-monophosphate(2-) [PMID 8910600, 9199191, 34982351].
alpha-N-acetylneuraminyl-(2->8)-alpha-N-acetylneuraminyl-(2->8)-alpha-N-acetylneuraminyl-(2->3)-beta-D-galactosyl-(1->4)-beta-D-glucosyl-(1<->1)-ceramide(3-) is used to produce N-acetyl-beta-D-galactosaminyl-(1->4)-[N-acetyl-alpha-neuraminosyl-(2->8)-N-acetyl-alpha-neuraminosyl-(2->8)-N-acetyl-alpha-neuraminosyl-(2->3)]-beta-D-galactosyl-(1->4)-beta-D-glucosyl-(1<->1')-ceramide(3-), UDP(3-).
beta-Gal-(1->3)-beta-GalNAc-(1->4)-[alpha-Neu5Ac-(2->8)-alpha-Neu5Ac-(2->8)-alpha-Neu5Ac-(2->3)]-beta-Gal-(1->4)-beta-Glc-(1<->1')-Cer is used to produce GQ1c, cytidine 5'-monophosphate(2-).
Ganglioside GD2 (d18:1/24:0) is used to produce UDP(3-), beta-D-Gal-(1->3)-beta-D-GalNAc-(1->4)-[alpha-Neu5Ac-(2->8)-alpha-Neu5Ac-(2->3)]-beta-D-Gal-(1->4)-beta-D-Glc-(1<->1')-Cer.
N-acetyl-beta-D-galactosaminyl-(1->4)-beta-D-galactosyl-(1->4)-beta-D-glucosyl-(1<->1')-Cer is used to produce UDP(3-), a ganglioside GA1.
alpha-N-acetylneuraminosyl-(2->3)-beta-D-galactosyl-(1->3)-N-acetyl-beta-D-galactosaminyl-(1->4)-beta-D-galactosyl-(1->4)-beta-D-glucosyl-(1<->1')-ceramide(1-) is used to produce alpha-Neu5Ac-(2->8)-alpha-Neu5Ac-(2->3)-beta-Gal-(1->3)-beta-GalNAc-(1->4)-beta-Gal-(1->4)-beta-Glc-(1<->1')-Cer, cytidine 5'-monophosphate(2-).
A4GALT controls production of UDP(3-), alpha-D-galactosyl-(1->4)-beta-D-galactosyl-(1->4)-beta-D-glucosylceramide [PMID 10747952, 10748143, 11896312, 12888565].
B3GALNT1 controls production of N-acetyl-beta-D-galactosaminyl-(1->3)-alpha-D-galactosyl-(1->4)-beta-D-galactosyl-(1->4)-beta-D-glucosylceramide [PMID 10993897, 12023287]; UDP(3-) [PMID 9582303, 10993897, 12023287].
B3GALT1 controls production of beta-D-Gal-(1->3)-beta-D-GlcNAc-(1->3)-beta-D-Gal-(1->4)-beta-D-Glc-(1<->1')-Cer [PMID 9582303]; UDP(3-) [PMID 9582303, 10212226, 12222957].
B3GALT4 controls production of a ganglioside GA1 [PMID 9312075]; alpha-N-acetylneuraminosyl-(2->3)-[beta-D-galactosyl-(1->3)-N-acetyl-beta-D-galactosaminyl-(1->4)]-beta-D-galactosyl-(1->4)-beta-D-glucosyl-(1<->1')-N-acylsphingosine, beta-D-Gal-(1->3)-beta-D-GalNAc-(1->4)-[alpha-Neu5Ac-(2->8)-alpha-Neu5Ac-(2->3)]-beta-D-Gal-(1->4)-beta-D-Glc-(1<->1')-Cer [PMID 21519903]; UDP(3-) [PMID 1606358, 9312075, 9582303, 10212226, 12222957, 21519903]; beta-Gal-(1->3)-beta-GalNAc-(1->4)-[alpha-Neu5Ac-(2->8)-alpha-Neu5Ac-(2->8)-alpha-Neu5Ac-(2->3)]-beta-Gal-(1->4)-beta-Glc-(1<->1')-Cer [PMID 1606358].
B3GALT5 controls production of beta-D-Gal-(1->3)-beta-D-GlcNAc-(1->3)-beta-D-Gal-(1->4)-beta-D-Glc-(1<->1')-Cer [PMID 3349045]; UDP(3-) [PMID 3349045, 9582303, 10212226, 10837462, 12222957]; beta-D-Galp-(1->3)-beta-D-GalpNAc-(1->3)-alpha-D-Galp-(1->4)-beta-D-Galp-(1->4)-beta-D-Glcp-(1<->1')-Cer [PMID 10837462].
B3GNT2 controls production of N-acetyl-beta-D-glucosaminyl-(1->3)-beta-D-galactosyl-(1->4)-N-acetyl-beta-D-glucosaminyl-(1->3)-beta-D-galactosyl-(1->4)-beta-D-glucosylceramide [PMID 9892646]; UDP(3-) [PMID 9405606, 9417100, 9892646, 10747980, 11042166, 11283017 and 9 more].
B3GNT5 controls production of UDP(3-) [PMID 9417100, 11042166, 11283017, 11821425, 15486459, 15560372 and 3 more]; N-acetyl-beta-D-galactosaminyl-(1->3)-beta-D-galactosyl-(1->4)-beta-D-glucosylceramide [PMID 11283017].
B4GALNT1 controls production of N-acetyl-beta-D-galactosaminyl-(1->4)-[N-acetyl-alpha-neuraminosyl-(2->8)-N-acetyl-alpha-neuraminosyl-(2->8)-N-acetyl-alpha-neuraminosyl-(2->3)]-beta-D-galactosyl-(1->4)-beta-D-glucosyl-(1<->1')-ceramide(3-) [PMID 1606358]; Ganglioside GD2 (d18:1/24:0), beta-D-GalNAc-(1->4)-[alpha-Neu5Ac-(2->3)]-beta-D-Gal-(1->4)-beta-D-Glc-(1<->1')-Cer [PMID 1601877]; UDP(3-) [PMID 1601877, 1606358, 7890749, 7961890, 11018043, 23746551 and 1 more]; N-acetyl-beta-D-galactosaminyl-(1->4)-beta-D-galactosyl-(1->4)-beta-D-glucosyl-(1<->1')-Cer [PMID 7961890].
B4GALT1 controls production of UDP(3-) [PMID 806951, 1714903, 1903938, 3094506, 3144273, 9405390 and 13 more]; beta-D-galactosyl-(1->4)-N-acetyl-beta-D-galactosaminyl-(1->3)-beta-D-galactosyl-(1->4)-beta-D-glucosylceramide [PMID 9857011].
B4GALT2 controls production of UDP(3-) [PMID 1714903, 9405390, 9597550, 11588157, 11901181, 17021253].
B4GALT3 controls production of UDP(3-) [PMID 1714903, 9405390, 9597550, 11588157, 11901181, 17021253]; beta-D-galactosyl-(1->4)-N-acetyl-beta-D-galactosaminyl-(1->3)-beta-D-galactosyl-(1->4)-beta-D-glucosylceramide [PMID 9405390].
B4GALT4 controls production of UDP(3-) [PMID 1714903, 9597550, 9792633, 11588157, 11901181, 17021253 and 1 more]; beta-D-galactosyl-(1->4)-N-acetyl-beta-D-galactosaminyl-(1->3)-beta-D-galactosyl-(1->4)-beta-D-glucosylceramide [PMID 9792633].
B4GALT6 controls production of beta-D-galactosyl-(1->4)-beta-D-glucosyl-(1<->1)-N-acylsphingosine [PMID 10320813, 11172001, 23882130, 24498430, 33673027]; UDP(3-) [PMID 1714903, 7930586, 9435216, 9597550, 10320813, 11172001 and 6 more].
Each of FUT1, FUT2 controls production of alpha-L-Fuc-(1->2)-beta-D-Gal-(1->3)-beta-D-GalNAc-(1->3)-alpha-D-Gal-(1->4)-beta-D-Gal-(1->4)-beta-D-Glc-(1->1')-Cer [PMID 18685093].
GBGT1 controls production of N-acetyl-alpha-D-galactosaminyl-(1->3)-N-acetyl-beta-D-galactosaminyl-(1->3)-alpha-D-galactosyl-(1->4)-beta-D-galactosyl-(1->4)-beta-D-glucosylceramide [PMID 23255552]; UDP(3-) [PMID 10506200, 23255552].
ST3GAL2 controls production of MSGG [PMID 12716912]; alpha-N-acetylneuraminosyl-(2->3)-beta-D-galactosyl-(1->3)-N-acetyl-beta-D-galactosaminyl-(1->4)-beta-D-galactosyl-(1->4)-beta-D-glucosyl-(1<->1')-ceramide(1-), alpha-NeuNAc-(2->3)-beta-D-Gal-(1->3)-beta-D-GalNAc-(1->4)-[alpha-NeuNAc-(2->3)]-beta-D-Gal-(1->4)-beta-D-Glc-(1<->1')-Cer [PMID 8920913]; cytidine 5'-monophosphate(2-) [PMID 7901202, 8027041, 8288606, 8333853, 8611500, 8920913 and 8 more].
ST3GAL3 controls production of GQ1c [PMID 1606358]; alpha-NeuNAc-(2->3)-beta-D-Gal-(1->3)-beta-D-GalNAc-(1->4)-[alpha-NeuNAc-(2->3)]-beta-D-Gal-(1->4)-beta-D-Glc-(1<->1')-Cer, ganglioside GT1b [PMID 22735313]; cytidine 5'-monophosphate(2-) [PMID 1606358, 8288606, 8333853, 8611500, 8920913, 9822625 and 9 more].
ST3GAL4 controls production of alpha-Neup5NAc-(2->3)-beta-D-Galp-(1->4)-beta-D-GlcpNAc-(1->3)-beta-D-Galp-(1->4)-beta-D-Glcp-(1<->1')-Cer [PMID 7901202]; cytidine 5'-monophosphate(2-) [PMID 7901202, 8288606, 8333853, 8611500, 8920913, 9822625 and 5 more].
ST3GAL5 controls production of alpha-N-acetylneuraminyl-(2->3)-beta-D-galactosyl-(1->4)-beta-D-glucosyl-(1<->1')-ceramide [PMID 9822625]; cytidine 5'-monophosphate(2-) [PMID 3064817, 8333853, 8611500, 8920913, 9822625, 10206952 and 7 more].
ST3GAL6 controls production of alpha-Neup5NAc-(2->3)-beta-D-Galp-(1->4)-beta-D-GlcpNAc-(1->3)-beta-D-Galp-(1->4)-beta-D-Glcp-(1<->1')-Cer [PMID 10206952]; cytidine 5'-monophosphate(2-) [PMID 8288606, 8333853, 8611500, 8920913, 9822625, 10206952 and 4 more].
ST6GAL1 controls production of alpha-N-acetylneuraminosyl-(2->6)-beta-D-galactosyl-(1->4)-beta-D-glucosylceramide [PMID 849932, 4723915]; cytidine 5'-monophosphate(2-) [PMID 849932, 2373995, 4723915, 8027041, 12235148, 12603328 and 5 more].
ST8SIA1 controls production of alpha-Neu5Ac-(2->8)-alpha-Neu5Ac-(2->3)-beta-Gal-(1->3)-beta-GalNAc-(1->4)-[alpha-Neu5Ac-(2->3)]-beta-Gal-(1->4)-beta-Glc-(1<->1')-Cer, alpha-Neu5Ac-(2->8)-alpha-Neu5Ac-(2->3)-beta-Gal-(1->3)-beta-GalNAc-(1->4)-[alpha-Neu5Ac-(2->8)-alpha-Neu5Ac-(2->3)]-beta-Gal-(1->4)-beta-Glc-(1<->1')-Cer(4-), alpha-Neu5Ac-(2->8)-alpha-Neu5Ac-(2->3)-beta-Gal-(1->3)-beta-GalNAc-(1->4)-beta-Gal-(1->4)-beta-Glc-(1<->1')-Cer [PMID 8706663]; cytidine 5'-monophosphate(2-) [PMID 1606358, 7559389, 7937974, 8058740, 8195250, 8631981 and 4 more]; ganglioside GD3(2-) [PMID 7937974, 8058740, 8195250]; alpha-N-acetylneuraminyl-(2->8)-alpha-N-acetylneuraminyl-(2->8)-alpha-N-acetylneuraminyl-(2->3)-beta-D-galactosyl-(1->4)-beta-D-glucosyl-(1<->1)-ceramide(3-) [PMID 8631981]; alpha-Neu5Ac-(2->8)-alpha-Neu5Ac-(2->3)-beta-Gal-(1->3)-beta-GalNAc-(1->4)-[alpha-Neu5Ac-(2->8)-alpha-Neu5Ac-(2->8)-alpha-Neu5Ac-(2->3)]-beta-Gal-(1->4)-beta-Glc-Cer(5-) [PMID 1606358].
Each of ST8SIA2, ST8SIA3 controls production of alpha-Neup5NAc-(2->3)-beta-D-Galp-(1->4)-beta-D-GlcpNAc-(1->3)-beta-D-Galp-(1->4)-beta-D-Glcp-(1<->1')-Cer; cytidine 5'-monophosphate(2-) [PMID 7559389, 8631981, 9199191, 9826427, 11279095].
UGCG controls production of UDP(3-), beta-D-glucosyl-N-acylsphingosine [PMID 8643456, 14662772, 15799713, 23290777].
Each of GQ1c, a ganglioside GA1, alpha-NeuNAc-(2->3)-beta-D-Gal-(1->3)-beta-D-GalNAc-(1->4)-[alpha-NeuNAc-(2->3)]-beta-D-Gal-(1->4)-beta-D-Glc-(1<->1')-Cer reacts with CMP-N-acetyl-beta-neuraminate(2-).
Each of N-acetyl-beta-D-galactosaminyl-(1->4)-[N-acetyl-alpha-neuraminosyl-(2->8)-N-acetyl-alpha-neuraminosyl-(2->8)-N-acetyl-alpha-neuraminosyl-(2->3)]-beta-D-galactosyl-(1->4)-beta-D-glucosyl-(1<->1')-ceramide(3-), N-acetyl-beta-D-glucosaminyl-(1->3)-beta-D-galactosyl-(1->4)-N-acetyl-beta-D-glucosaminyl-(1->3)-beta-D-galactosyl-(1->4)-beta-D-glucosylceramide, beta-D-GalNAc-(1->4)-[alpha-Neu5Ac-(2->3)]-beta-D-Gal-(1->4)-beta-D-Glc-(1<->1')-Cer, N-acetyl-beta-D-galactosaminyl-(1->3)-beta-D-galactosyl-(1->4)-beta-D-glucosylceramide reacts with UDP-alpha-D-galactose(2-).
alpha-N-acetylneuraminyl-(2->3)-beta-D-galactosyl-(1->4)-beta-D-glucosyl-(1<->1')-ceramide reacts with CMP-N-acetyl-beta-neuraminate(2-), UDP-N-acetyl-alpha-D-galactosamine(2-).
beta-D-Gal-(1->3)-beta-D-GlcNAc-(1->3)-beta-D-Gal-(1->4)-beta-D-Glc-(1<->1')-Cer reacts with CMP-N-acetyl-beta-neuraminate(2-), GDP-beta-L-fucose(2-).
beta-D-galactosyl-(1->4)-beta-D-glucosyl-(1<->1)-N-acylsphingosine reacts with UDP-N-acetyl-alpha-D-glucosamine(2-) [PMID 11283017, 20547865]; CMP-N-acetyl-beta-neuraminate(2-) [PMID 9822625, 10764824, 11030748, 16934889, 23290777, 34917767 and 1 more]; UDP-alpha-D-galactose(2-) [PMID 10748143, 12888565]; UDP-N-acetyl-alpha-D-galactosamine(2-).
Each of alpha-N-acetylneuraminosyl-(2->3)-[beta-D-galactosyl-(1->3)-N-acetyl-beta-D-galactosaminyl-(1->4)]-beta-D-galactosyl-(1->4)-beta-D-glucosyl-(1<->1')-N-acylsphingosine, beta-D-Gal-(1->3)-beta-D-GalNAc-(1->4)-[alpha-Neu5Ac-(2->8)-alpha-Neu5Ac-(2->3)]-beta-D-Gal-(1->4)-beta-D-Glc-(1<->1')-Cer reacts with CMP-N-acetyl-beta-neuraminate(2-) [PMID 9266697].
N-acetyl-beta-D-galactosaminyl-(1->3)-alpha-D-galactosyl-(1->4)-beta-D-galactosyl-(1->4)-beta-D-glucosylceramide reacts with UDP-N-acetyl-alpha-D-galactosamine(2-), UDP-alpha-D-galactose(2-).
alpha-D-galactosyl-(1->4)-beta-D-galactosyl-(1->4)-beta-D-glucosylceramide reacts with UDP-N-acetyl-alpha-D-galactosamine(2-).
beta-D-glucosyl-N-acylsphingosine reacts with UDP-alpha-D-galactose(2-) [PMID 23882130, 24498430, 33673027].
N-acylsphingosine reacts with UDP-alpha-D-glucose(2-).
GDP-beta-L-fucose(2-) reacts with beta-D-Galp-(1->3)-beta-D-GalpNAc-(1->3)-alpha-D-Galp-(1->4)-beta-D-Galp-(1->4)-beta-D-Glcp-(1<->1')-Cer.
UDP-N-acetyl-alpha-D-glucosamine(2-) reacts with beta-D-galactosyl-(1->4)-N-acetyl-beta-D-galactosaminyl-(1->3)-beta-D-galactosyl-(1->4)-beta-D-glucosylceramide.
CMP-N-acetyl-beta-neuraminate(2-) reacts with alpha-N-acetylneuraminosyl-(2->3)-beta-D-galactosyl-(1->3)-N-acetyl-beta-D-galactosaminyl-(1->4)-beta-D-galactosyl-(1->4)-beta-D-glucosyl-(1<->1')-ceramide(1-), beta-D-galactosyl-(1->4)-N-acetyl-beta-D-galactosaminyl-(1->3)-beta-D-galactosyl-(1->4)-beta-D-glucosylceramide, beta-Gal-(1->3)-beta-GalNAc-(1->4)-[alpha-Neu5Ac-(2->8)-alpha-Neu5Ac-(2->8)-alpha-Neu5Ac-(2->3)]-beta-Gal-(1->4)-beta-Glc-(1<->1')-Cer, ganglioside GT1b; beta-D-Galp-(1->3)-beta-D-GalpNAc-(1->3)-alpha-D-Galp-(1->4)-beta-D-Galp-(1->4)-beta-D-Glcp-(1<->1')-Cer [PMID 9266697]; ganglioside GD3(2-) [PMID 8910600, 9199191, 34982351].
UDP-alpha-D-galactose(2-) reacts with Ganglioside GD2 (d18:1/24:0), N-acetyl-beta-D-galactosaminyl-(1->4)-beta-D-galactosyl-(1->4)-beta-D-glucosyl-(1<->1')-Cer.
UDP-N-acetyl-alpha-D-galactosamine(2-) reacts with alpha-N-acetylneuraminyl-(2->8)-alpha-N-acetylneuraminyl-(2->8)-alpha-N-acetylneuraminyl-(2->3)-beta-D-galactosyl-(1->4)-beta-D-glucosyl-(1<->1)-ceramide(3-), ganglioside GD3(2-).

Pathway: superpathway of glycosphingolipids biosynthesis